Sulfur metabolism in Corynebacterium tuberculostearicum
Subsystem of Corynebacterium tuberculostearicum strain DSM 44922 (BioModels MODEL2407310001), a genome-scale metabolic model of Corynebacterium tuberculostearicum. It holds 8 reactions and 9 genes.
The model assigns no subsystems; reactions are grouped by the KEGG pathway of their KEGG reaction, so a group may be only a fragment of its pathway.

1. Sulfate adenylyltransferase, EC 2.7.7.4
   ATP + H+ + Sulfate → Adenosine 5'-phosphosulfate + Diphosphate  (cytosol)
   Genes: WP_086588811.1 and WP_179387062.1
   Rhea 18133, 18134; KEGG R00529; MetaNetX MNXR104240

2. Adenylyl-sulfate kinase, EC 2.7.1.25
   Adenosine 5'-phosphosulfate + ATP → ADP + H+ + 3'-Phosphoadenylyl sulfate  (cytosol)
   Genes: WP_179387062.1
   Rhea 24152, 24153; KEGG R00509; MetaNetX MNXR95159

3. 3'-Phospho-5'-adenylyl sulfate 3'-phosphohydrolase, EC 3.1.3.7
   H2O + 3'-Phosphoadenylyl sulfate → Adenosine 5'-phosphosulfate + Phosphate  (cytosol)
   Genes: WP_179386215.1
   KEGG R00508; MetaNetX MNXR96322

4. Phosphoadenylyl-sulfate reductase (thioredoxin), EC 1.8.4.8
   3'-Phosphoadenylyl sulfate + Reduced thioredoxin → 2 H+ + Adenosine 3',5'-bisphosphate + Sulfite + Oxidized thioredoxin  (cytosol)
   Genes: WP_005325956.1 or I6I74_RS05175 or WP_179387063.1
   KEGG R02021; MetaNetX MNXR102376

5. Serine O-acetyltransferase, EC 2.3.1.30
   Acetyl-CoA + L-Serine ⇌ O-Acetyl-L-serine + CoA  (cytosol)
   Genes: WP_179386942.1
   Rhea 24560, 24561; KEGG R00586; MetaNetX MNXR104275

6. Cysteine synthase, EC 2.5.1.47, 2.5.1.65
   O-Acetyl-L-serine + Hydrogen sulfide → Acetate + L-Cysteine + H+  (cytosol)
   Genes: WP_005325832.1
   Rhea 14829, 14830; KEGG R00897; MetaNetX MNXR97007

7. O succinylhomoserine lyase  H2S, EC 2.5.1.-, 2.5.1.48
   Hydrogen sulfide + O-Succinyl-L-homoserine ⇌ L-Homocysteine + Succinate + H+  (cytosol)
   Rhea 27826, 27827; KEGG R01288; MetaNetX MNXR104382

8. Cyanide sulfurtransferase, EC 2.8.1.1
   Hydrogen cyanide + Thiosulfate → Sulfite + Thiocyanate + 2 H+  (cytosol)
   Genes: WP_150851517.1
   Rhea 16881, 16882; KEGG R01931; MetaNetX MNXR138187

Genes: WP_179387062.1, WP_179386215.1, WP_005325832.1, WP_005325956.1, I6I74_RS05175, WP_179387063.1, WP_086588811.1, WP_179386942.1, WP_150851517.1